Organism: Homo sapiens
Modification: phosphorylation

Substrates and sites (the sources may list a subunit or partner of the modifying enzyme):
- CREB1: Ser133 [HPRD, KEA, PhosphoSite, phosphoELM; PMID 15964553]

Enzyme: TSSK4
Protein name: Testis-specific serine/threonine-protein kinase 4